# beta-barrel assembly-enhancing protease
KEGG ortholog K01423
Symbol: bepA
EC: 3.4.-.-

Functional classification:
* KEGG Orthology (KO) > Brite Hierarchies > Protein families: metabolism > Peptidases and inhibitors
* Peptidases and inhibitors > Metallo peptidases > Family M48: Ste24 endopeptidase family

Genes in model organisms:
* Escherichia coli K-12 MG1655: bepA
* Pseudomonas aeruginosa PAO1: PA1005

Cross-references:
* COG: COG4783

References:
* Narita S et al. Protease homolog BepA (YfgC) promotes assembly and degradation of beta-barrel membrane proteins in Escherichia coli. Proc Natl Acad Sci U S A 110:E3612-21 (2013) doi:10.1073/pnas.1312012110
